Organism: Bos taurus
Type: enzyme
EC: 1.1.1.-, 1.1.1.14, 1.1.1.9
General function: Amino acid transport and metabolism
Specific function: Converts sorbitol to fructose. Part of the polyol pathway that plays an important role in sperm physiology. May play a role in the sperm motility by providing an energetic source for sperm.

Reactions
Sorbitol + NAD <=> D-Fructose + NADH

Associated metabolites
NAD; L-Sorbose; Zinc; NADH; L-Iditol

Protein: Sorbitol dehydrogenase (gene SORD, UniProt Q58D31, BMDBP00784)